Protein: Srsf1 (serine and arginine rich splicing factor 1)
Species: Rattus norvegicus
Database: PhosphoSitePlus regulatory sites
Protein type: RNA splicing; RNA-binding; Spliceosome
UniProt: NP_001103022

Modified sites with a known effect (3):
- S227 phosphorylation: NSRSRSYsPRRSRGS | function: intracellular localization | note: inhibits tau exon 10 inclusion, and increases 3R-tau production | PMID 18658135
- S234 phosphorylation: SPRRSRGsPRYSPRH | function: intracellular localization | note: inhibits tau exon 10 inclusion, and increases 3R-tau production | PMID 18658135
- S238 phosphorylation: SRGSPRYsPRHSRSR | function: intracellular localization | note: inhibits tau exon 10 inclusion, and increases 3R-tau production | PMID 18658135
